dihydrobenzophenanthridine oxidase
Rhea reaction RHEA:16621

Enzyme classification: EC 1.5.3.12, dihydrobenzophenanthridine oxidase
Equation: dihydrosanguinarine + O2 + H(+) = sanguinarine + H2O2
Left side:
- dihydrosanguinarine: CHEBI:17209; formula C20H15NO4, charge 0; SMILES CN1Cc2c(ccc3c2OCO3)-c2ccc3cc4c(cc3c21)OCO4
- O2 [dioxygen]: CHEBI:15379; formula O2, charge 0; SMILES O=O
- H(+) [hydron]: CHEBI:15378; formula H, charge 1; SMILES [H+]
Right side:
- sanguinarine: CHEBI:17183; formula C20H14NO4, charge 1; SMILES C[n+]1cc2c3c(ccc2c2ccc4cc5c(cc4c21)OCO5)OCO3
- H2O2 [hydrogen peroxide]: CHEBI:16240; formula H2O2, charge 0; SMILES OO
Reaction SMILES (left to right): CN1C/C2=C(/C=C\C3=C2OCO3)C2=C1\C1=C\C3=C(/C=C1/C=C\2)OCO3.O=O.[H+]>>C[N+]1=CC2=C(C=CC3=C2OCO3)C2=C1C1=C(C=C2)C=C2OCOC2=C1.[H]OO[H]
Status: approved, chemically balanced.
Gene Ontology function: GO:0047132 dihydrobenzophenanthridine oxidase activity
Cross-references: MetaCyc 1.5.3.12-RXN; KEGG R04703

Literature: PMID:24241413, PMID:1444440
